Pathway figure: Machine learning‐prioritized BDD components ACT/FA target dual Nrf2/RORGt pathways for microglial therapy in depression
Paper: Synergistic Modulation of Microglial Polarization by Acteoside and Ferulic Acid via Dual Targeting of Nrf2 and RORγt to Alleviate Depression‐Associated Neuroinflammation. Dongjing Guo, et al. Adv Sci (Weinh). 2025 Nov;12(43). PMC12631924, F9

Caption: Machine learning‐prioritized BDD components ACT/FA target dual Nrf2/RORγt pathways for microglial therapy in depression. Chronic environmental stress and traumatic social experiences trigger T helper‐/microglial‐ induced inflammatory responses, ultimately leading to neuronal dysfunction and depressive related behavior. Integrated multi‐source data and machine learning identified ACT and FA as core bioactive constituents in BDD, targeting immuno‐inflammatory pathways for depression intervention. Co‐treatment with ACT and FA at an equivalent ratio of them in BDD replicates the neuroprotective antidepressant effects of the parent formula via RORγt coupled with Nrf2‐driven microglia polarization. This dual‐space immunomodulation attenuates neuroinflammation and depressive behaviors by resolving central microglial activation and blocking peripheral inflammatory infiltration, replicating BDD's efficacy to provide a mechanistic basis for multi‐target phytomedicines against depression
